Pathway figure: The global willow leaf metabolic network and its perturbation 2 weeks following inoculation with the AMF Rhizophagus irregularis visualized using the software Cytoscape
Paper: Metabolic responses of willow (Salix purpurea L.) leaves to mycorrhization as revealed by mass spectrometry and 1H NMR spectroscopy metabolite profiling. Konstantinos A. Aliferis, et al. Front Plant Sci. 2015;6:344. PMC4434919, F3

Caption: The global willow leaf metabolic network and its perturbation 2 weeks following inoculation with the AMF Rhizophagus irregularis visualized using the software Cytoscape. Biomarkers of the symbiosis and possible interconnecting networks between them are displayed. Sections of the a-linolenate biosynthetic pathway and porphyrin and chlorophyll metabolism are indicated by arrows. Metabolite fluctuations are displayed using a color code based on P-values (P < 0.05) performing the Student's t-test.
